MNXR198041: (S)-2,3-epoxysqualene mutase [cyclizing, (17Z)-protosta-17(20),24-dien-3beta-ol-forming]

Reaction: (17Z)-protosta-17(20),24-dien-3beta-ol (MNXM1371825) = (S)-2,3-epoxysqualene (MNXM727928)
Mass and charge balanced.
Compounds:
- (17Z)-protosta-17(20),24-dien-3beta-ol (MNXM1371825; chebi:62457), C30H50O, charge 0, SMILES CC(C)=CCC/C(C)=C1/CC[C@@]2(C)[C@H]1CC[C@H]1[C@@]3(C)CC[C@H](O)C(C)(C)[C@@H]3CC[C@@]12C
- (S)-2,3-epoxysqualene (MNXM727928; chebi:15441), C30H50O, charge 0, SMILES CC(C)=CCC/C(C)=C/CC/C(C)=C/CC/C=C(\C)CC/C=C(\C)CC[C@@H]1OC1(C)C
EC numbers: 5.4.99.32 (protostadienol synthase)

The same reaction in each source database:
- KEGG R09689 ((S)-2,3-epoxysqualene mutase [cyclizing, (17Z)-protosta-17(20),24-dien-3beta-ol-forming]): (S)-2,3-Epoxysqualene <=> Protostadienol
- Rhea 30987: (S)-2,3-epoxysqualene = (17Z)-protosta-17(20),24-dien-3beta-ol
